Excitatory Amino Acid Agonists
Mus musculus, Comparative Toxicogenomics Database, MeSH D018690

Excitatory Amino Acid Agonists results in increased expression of protein:
- Capn1, Ddit3 (PMID 28315776)
- Mmp2, Mmp9 (PMID 26655082)
- Bax (PMID 19224577)

Excitatory Amino Acid Agonists results in decreased expression of protein:
- Bcl2 (PMID 19224577)
- Mfn2 (PMID 25416777)
- Ocln (PMID 26655082)

Excitatory Amino Acid Agonists results in increased phosphorylation of protein:
- Mapk1, Mapk3 (PMID 26655082)
- Cxcr2 (PMID 15914698)

Excitatory Amino Acid Agonists results in increased expression of protein modified form:
- Casp3 (PMID 25416777)

Excitatory Amino Acid Agonists results in decreased activity of protein:
- Cxcl2 (PMID 15914698)

Excitatory Amino Acid Agonists affects the localization of protein:
- Cxcr2 (PMID 15914698)

Interactions in context:
- notoginsenoside R1 inhibits the reaction [Excitatory Amino Acid Agonists results in increased expression of BAX protein] (PMID 19224577)
- notoginsenoside R1 inhibits the reaction [Excitatory Amino Acid Agonists results in decreased expression of BCL2 protein] (PMID 19224577)
- Plant Extracts inhibits the reaction [Excitatory Amino Acid Agonists results in increased expression of CAPN1 protein] (PMID 28315776)
- Excitatory Amino Acid Agonists results in increased expression of and results in increased cleavage of CASP12 protein (PMID 28315776)
- Plant Extracts inhibits the reaction [Excitatory Amino Acid Agonists results in increased expression of and results in increased cleavage of CASP12 protein] (PMID 28315776)
- Dizocilpine Maleate inhibits the reaction [Excitatory Amino Acid Agonists results in decreased activity of CXCL2 protein] (PMID 15914698)
- Excitatory Amino Acid Agonists inhibits the reaction [CXCR2 protein affects the localization of Calcium] (PMID 15914698)
- Plant Extracts inhibits the reaction [Excitatory Amino Acid Agonists results in increased expression of DDIT3 protein] (PMID 28315776)
- [[Lithium Chloride co-treated with Estradiol] results in decreased expression of GRIN1 mRNA] which affects the susceptibility to Excitatory Amino Acid Agonists (PMID 19285052)
- Excitatory Amino Acid Agonists results in decreased expression of and results in decreased phosphorylation of GSK3B protein (PMID 31586550)
- Plant Extracts inhibits the reaction [Excitatory Amino Acid Agonists results in decreased expression of GSK3B protein] (PMID 31586550)
- syringic acid inhibits the reaction [Excitatory Amino Acid Agonists results in decreased expression of and results in decreased phosphorylation of GSK3B protein] (PMID 31586550)
- 2-(2-amino-3-methoxyphenyl)-4H-1-benzopyran-4-one inhibits the reaction [Excitatory Amino Acid Agonists results in increased phosphorylation of MAPK1 protein] (PMID 26655082)
- 2-(2-amino-3-methoxyphenyl)-4H-1-benzopyran-4-one inhibits the reaction [Excitatory Amino Acid Agonists results in increased phosphorylation of MAPK3 protein] (PMID 26655082)
- MFN2 protein results in decreased susceptibility to Excitatory Amino Acid Agonists (PMID 25416777)
- Dizocilpine Maleate inhibits the reaction [Excitatory Amino Acid Agonists results in decreased expression of OCLN protein] (PMID 26655082)
- PTGER3 results in increased susceptibility to Excitatory Amino Acid Agonists (PMID 17275922)

Effects on cell and tissue processes:
- Excitatory Amino Acid Agonists results in decreased activation of protein kinase B activity, in Neocortex (PMID 31586550)
- Excitatory Amino Acid Agonists results in decreased activation of protein kinase B activity, in Hippocampus (PMID 31586550)
- Plant Extracts inhibits the reaction [Excitatory Amino Acid Agonists results in decreased activation of protein kinase B activity], in Neocortex (PMID 31586550)
- syringic acid inhibits the reaction [Excitatory Amino Acid Agonists results in decreased activation of protein kinase B activity], in Neocortex (PMID 31586550)
- syringic acid inhibits the reaction [Excitatory Amino Acid Agonists results in decreased activation of protein kinase B activity], in Hippocampus (PMID 31586550)
- Excitatory Amino Acid Agonists results in decreased aerobic respiration, in Spinal Cord, Motor Neurons, Cells, Cultured (PMID 25416777)
- Excitatory Amino Acid Agonists results in increased mitochondrion disassembly, in Spinal Cord, Motor Neurons, Cells, Cultured (PMID 25416777)
- Excitatory Amino Acid Agonists results in increased mitochondrion disassembly, in Spinal Cord, Motor Neurons (PMID 25416777)
- Excitatory Amino Acid Agonists results in increased negative regulation of ATP biosynthetic process, in Spinal Cord, Motor Neurons, Cells, Cultured (PMID 25416777)
- Excitatory Amino Acid Agonists results in increased negative regulation of bicellular tight junction assembly, in Brain, Microvessels, Endothelial Cells, Cells, Cultured (PMID 26655082)
- Excitatory Amino Acid Agonists results in increased positive regulation of apoptotic process, in Hippocampus, Neurons, Cell Line (PMID 28315776)
- Plant Extracts inhibits the reaction [Excitatory Amino Acid Agonists results in increased positive regulation of apoptotic process], in Hippocampus, Neurons, Cell Line (PMID 28315776)
- Excitatory Amino Acid Agonists results in increased positive regulation of cytosolic calcium ion concentration, in Cerebral Cortex, Neurons, Cells, Cultured (PMID 19224577)
- Excitatory Amino Acid Agonists results in increased positive regulation of cytosolic calcium ion concentration, in Brain, Microvessels, Endothelial Cells, Cells, Cultured (PMID 26655082)
- notoginsenoside R1 inhibits the reaction [Excitatory Amino Acid Agonists results in increased positive regulation of cytosolic calcium ion concentration], in Cerebral Cortex, Neurons, Cells, Cultured (PMID 19224577)
- Excitatory Amino Acid Agonists results in decreased positive regulation of mitochondrial membrane potential, in Cerebral Cortex, Neurons, Cells, Cultured (PMID 19224577)
- Excitatory Amino Acid Agonists results in decreased positive regulation of mitochondrial membrane potential, in Spinal Cord, Motor Neurons, Cells, Cultured (PMID 25416777)
- notoginsenoside R1 inhibits the reaction [Excitatory Amino Acid Agonists results in decreased positive regulation of mitochondrial membrane potential], in Cerebral Cortex, Neurons, Cells, Cultured (PMID 19224577)
- Excitatory Amino Acid Agonists results in increased positive regulation of necrotic cell death, in Hippocampus, Neurons, Cell Line (PMID 28315776)
- 2-(4-morpholinyl)-8-phenyl-4H-1-benzopyran-4-one inhibits the reaction [syringic acid inhibits the reaction [Excitatory Amino Acid Agonists results in increased positive regulation of neuron death]], in Hippocampus (PMID 31586550)
- Dizocilpine Maleate inhibits the reaction [Excitatory Amino Acid Agonists results in increased positive regulation of neuron death], in Cerebral Cortex, Neurons, Cells, Cultured (PMID 19224577)
- Excitatory Amino Acid Agonists results in increased positive regulation of neuron death, in Cerebral Cortex, Neurons, Cells, Cultured (PMID 19224577)
- Excitatory Amino Acid Agonists results in increased positive regulation of neuron death, in Spinal Cord, Motor Neurons, Cells, Cultured (PMID 25416777)
- Excitatory Amino Acid Agonists results in increased positive regulation of neuron death, in Hippocampus (PMID 31586550)
- Excitatory Amino Acid Agonists results in increased positive regulation of neuron death, in Neocortex (PMID 31586550)
- ginsenoside Rb1 inhibits the reaction [Excitatory Amino Acid Agonists results in increased positive regulation of neuron death], in Cerebral Cortex, Neurons, Cells, Cultured (PMID 19224577)
- ginsenoside Rg1 inhibits the reaction [Excitatory Amino Acid Agonists results in increased positive regulation of neuron death], in Cerebral Cortex, Neurons, Cells, Cultured (PMID 19224577)
- MFN2 protein inhibits the reaction [Excitatory Amino Acid Agonists results in increased positive regulation of neuron death], in Spinal Cord, Motor Neurons, Cells, Cultured (PMID 25416777)
- N-(4-methoxybenzyl)-N'-(5-nitro-1,3-thiazol-2-yl)urea inhibits the reaction [Excitatory Amino Acid Agonists results in increased positive regulation of neuron death], in Hippocampus (PMID 31586550)
- N-(4-methoxybenzyl)-N'-(5-nitro-1,3-thiazol-2-yl)urea inhibits the reaction [Plant Extracts inhibits the reaction [Excitatory Amino Acid Agonists results in increased positive regulation of neuron death]], in Hippocampus (PMID 31586550)
- notoginsenoside R1 inhibits the reaction [Excitatory Amino Acid Agonists results in increased positive regulation of neuron death], in Cerebral Cortex, Neurons, Cells, Cultured (PMID 19224577)
- [Plant Extracts co-treated with Excitatory Amino Acid Agonists co-treated with N-(4-methoxybenzyl)-N'-(5-nitro-1,3-thiazol-2-yl)urea] results in increased positive regulation of neuron death, in Hippocampus (PMID 31586550)
- Plant Extracts inhibits the reaction [Excitatory Amino Acid Agonists results in increased positive regulation of neuron death], in Hippocampus (PMID 31586550)
- Plant Extracts inhibits the reaction [Excitatory Amino Acid Agonists results in increased positive regulation of neuron death], in Neocortex (PMID 31586550)
- [syringic acid co-treated with Excitatory Amino Acid Agonists co-treated with N-(4-methoxybenzyl)-N'-(5-nitro-1,3-thiazol-2-yl)urea] results in increased positive regulation of neuron death, in Hippocampus (PMID 31586550)
- syringic acid inhibits the reaction [Excitatory Amino Acid Agonists results in increased positive regulation of neuron death], in Hippocampus (PMID 31586550)
- Excitatory Amino Acid Agonists results in increased positive regulation of reactive oxygen species biosynthetic process, in Cerebral Cortex, Neurons, Cells, Cultured (PMID 19224577)
- Excitatory Amino Acid Agonists results in increased positive regulation of reactive oxygen species biosynthetic process, in Hippocampus, Neurons, Cell Line (PMID 28315776)
- Excitatory Amino Acid Agonists results in increased positive regulation of reactive oxygen species biosynthetic process, in Spinal Cord, Motor Neurons, Cells, Cultured (PMID 25416777)
- notoginsenoside R1 inhibits the reaction [Excitatory Amino Acid Agonists results in increased positive regulation of reactive oxygen species biosynthetic process], in Cerebral Cortex, Neurons, Cells, Cultured (PMID 19224577)
- Plant Extracts inhibits the reaction [Excitatory Amino Acid Agonists results in increased positive regulation of reactive oxygen species biosynthetic process], in Hippocampus, Neurons, Cell Line (PMID 28315776)
- Excitatory Amino Acid Agonists results in increased positive regulation of vascular permeability, in Brain, Microvessels, Endothelial Cells, Cells, Cultured (PMID 26655082)
- Excitatory Amino Acid Agonists results in increased regulation of MAPK cascade, in Brain, Microvessels, Endothelial Cells, Cells, Cultured (PMID 26655082)
